KPNA4 (karyopherin alpha 4 (importin alpha 3))
Signalling relations curated in SPIKE. Organism: Homo sapiens.

- Member of: Importin alpha (family)
- Upstream: MYC activates (+) KPNA4 by transcription regulation. MYC putative target genes [Zeller 2006, PMID 17093053]
- Interacts with: MED26 (Y2H) [PMID 17145710]; RECQL [PMID 9168958]; RAC1 (Y2H) [PMID 20936779]; PLSCR1 (IP) [PMID 16713569]; ARRB2 (Y2H) [PMID 17145710, 17353931]; TGM2 (IP) [PMID 16189514]; NFKB1 (IP) [PMID 14743216]